Mechanisms of IL-10-mediated immunosuppression
Mechanisms of Interleukin-10-Mediated Immunosuppression in Viral Infections. Zijing Guo, et al. Pathogens. 2025 Oct;14(10). PMC12567269, F4

The mechanisms of IL-10-mediated immunosuppression. IL-10 exerts multifaceted inhibitory effects by suppression of pro-inflammatory cytokine secretion; blockade of TLR-mediated dendritic cell activation; downregulation of APC surface co-stimulatory molecules and MHC-II complexes; impairment of macrophage differentiation; induction of programmed cell death pathways; and promotion of T cell exhaustion states

Automatic matches of the figure's words to Homo sapiens gene names (unchecked): CD86, CD160, CD244, TIGIT, LAG3, CD28, CD2
